Reaction: dimethylallyl-diphosphate:verruculogen dimethylallyl-O-transferase
KEGG reaction R10341

[Equation]
Dimethylallyl diphosphate + Verruculogen <=> Diphosphate + Fumitremorgin A

[Compounds]
* Diphosphate (C00013, H4P2O7)
* Dimethylallyl diphosphate (C00235, C5H12O7P2)
* Verruculogen (C20045, C27H33N3O7)
* Fumitremorgin A (C20564, C32H41N3O7)

[Substrate-product pairs]
* Verruculogen / Fumitremorgin A (RC00451)

[Pathways]
* Staurosporine biosynthesis (map00404)
* Metabolic pathways (map01100)
* Biosynthesis of secondary metabolites (map01110)

[Modules]
* Fumitremorgin alkaloid biosynthesis, tryptophan + proline => fumitremorgin C/A (M00786)

[Enzymes]
* verruculogen prenyltransferase (EC 2.5.1.107)

[Orthologs]
* verruculogen prenyltransferase (FTMPT3, K18279)

[Cross-references]
* RHEA: 35982
